Compound: 6-(2-Hydroxyethyl)-5,6-dihydrosanguinarine
KEGG compound C12198

[Properties]
- Formula: C22H19NO5
- Exact mass: 377.1263
- Mol weight: 377.39

[Cross-references]
- PubChem: 14344
- ChEBI: 31139
- NIKKAJI: J2.781.425E
